DISP3 (patched domain containing 2)
Signalling relations curated in SPIKE. Organism: Homo sapiens.

- Interacts with: MYCBP (Y2H) [PMID 16169070, 17145710]; MDFI (Y2H) [PMID 17145710]; CA2 (Y2H) [PMID 16169070, 17145710]; AMY1C (Y2H) [PMID 16169070]; RASGRP2 (Y2H) [PMID 16169070, 17145710]